ILRUN (chromosome 6 open reading frame 106)
Signalling relations curated in SPIKE. Organism: Homo sapiens.

Interacts with: PDLIM5 (IP) [PMID 16713569]